Calcium
Rattus, Comparative Toxicogenomics Database, MeSH D002118

Effects on cell and tissue processes:
- 3-(2,4-dichloro-5-methoxyphenyl)-2-sulfanyl-4(3H)-quinazolinone inhibits the reaction [[Sorafenib results in increased positive regulation of mitochondrial calcium ion concentration] which results in increased abundance of Calcium], in Myocytes, Cardiac (PMID 36209947)
- KN 93 inhibits the reaction [[Sorafenib results in increased positive regulation of mitochondrial calcium ion concentration] which results in increased abundance of Calcium], in Myocytes, Cardiac (PMID 36209947)
- Sirolimus inhibits the reaction [[Sorafenib results in increased positive regulation of mitochondrial calcium ion concentration] which results in increased abundance of Calcium], in Myocytes, Cardiac (PMID 36209947)
- [Sorafenib results in increased positive regulation of mitochondrial calcium ion concentration] which results in increased abundance of Calcium, in Myocytes, Cardiac (PMID 36209947)
